MNXR207147: reaction in the MetaNetX namespace

Reaction: glycochenodeoxycholate [side 1] + H(+) [side 2] + ADP [side 2] + phosphate [side 2] = glycochenodeoxycholate [side 2] + ATP [side 2] + H2O [side 2]
Mass and charge balanced. Transport between compartments.

The same reaction in each source database:
- VMH r1026: Water [cytosol] + ATP [cytosol] + glycochenodeoxycholate [cytosol] => h [cytosol] + ADP [cytosol] + hydrogenphosphate [cytosol] + glycochenodeoxycholate [extracellular]
- VMH r1026pp: Water [cytosol] + ATP [cytosol] + glycochenodeoxycholate [cytosol] => h [cytosol] + ADP [cytosol] + hydrogenphosphate [cytosol] + glycochenodeoxycholate [periplasm]
